Pathway: dimethylallyl diphosphate biosynthesis
Organism: Pseudomonas aeruginosa (strain UCBPP-PA14)

Class: Isoprenoid biosynthesis

Sub-pathway: dimethylallyl diphosphate from (2E)-4-hydroxy-3-methylbutenyl diphosphate
Step 1 of 1: 4-hydroxy-3-methylbut-2-enyl diphosphate reductase, gene ispH (PA14_60330), UniProt Q02GC0, EC 1.17.7.4
  isopentenyl diphosphate + 2 oxidized [2Fe-2S]-[ferredoxin] + H2O = (2E)-4-hydroxy-3-methylbut-2-enyl diphosphate + 2 reduced [2Fe-2S]-[ferredoxin] + 2 H(+) [RHEA:24488]
  dimethylallyl diphosphate + 2 oxidized [2Fe-2S]-[ferredoxin] + H2O = (2E)-4-hydroxy-3-methylbut-2-enyl diphosphate + 2 reduced [2Fe-2S]-[ferredoxin] + 2 H(+) [RHEA:24825]
  Cofactors: [4Fe-4S] cluster
  Evidence for the pathway: by sequence model
